Candidate Mus musculus genes, from OCR of the figure and alias matching: Br, Uprt, oh

Caption: Structures and inclusion chemistries of common RNA metabolic labels. A) 4-thiouracil variants and pathways for incorporation into nucleotide metabolism; once the nucleotide monophosphate is formed, the resulting compound is readily incorporated into cellular RNA. B) Structure of 5-bromouridine, which can be assimilated through the uridine kinase pathway as on the right side of panel A. C) Structure of the click chemistry substrate 5-ethynyluridine, again typically incorporated into the cellular nucleotide pool via uridine kinase activity.
Paper: Global analysis of RNA metabolism using bio-orthogonal labeling coupled with next-generation RNA sequencing. Michael B. Wolfe, et al. Methods. ;155:88-103. PMC6387853, F1
Pathway figure: Structures and inclusion chemistries of common RNA metabolic labels
